Organisms with evidence: Chlamydomonas reinhardtii, Synechococcus elongatus PCC 7942 = FACHB-805, Saccharomyces cerevisiae, Escherichia coli K-12
Source: MetaCyc
The source copy stores no step order; order and directions below are inferred from shared metabolites.

Reaction steps:
1. 4 reduced plastocyanin + oxygen [out] + 8 H+ [out] => 4 H+ + 4 oxidized plastocyanin + 2 H2O [out] (EC 7.1.1.9)
   enzyme: plastocyanin oxidase, gene not recorded
   follows step 3
2. 2 reduced ferredoxin [iron-sulfur] cluster [out] + 6 H+ [out] + a plastoquinone => 4 H+ + 2 oxidized ferredoxin [iron-sulfur] cluster [out] + a plastoquinol (EC 7.1.1.10)
   enzyme: ferredoxin:plastoquinone oxidoreductase, gene not recorded
   follows step 3
3. a plastoquinol + 2 oxidized plastocyanin + 2 H+ [out] => a plastoquinone + 2 reduced plastocyanin + 4 H+ (EC 7.1.1.6)
   enzyme: plastoquinol-plastocyanin reductase [Chlamydomonas reinhardtii], encoded by petA (P23577) + petB (Q00471) + petD (P23230) + petG (Q08362) + petL (P50369) + PETN (CHLREDRAFT_177155) + petM (Q42496) + petC (P49728)
   enzyme: plastoquinol-plastocyanin reductase [Synechococcus elongatus], encoded by petC (Synpcc7942_1232) + petM (Synpcc7942_2426) + petD (Synpcc7942_2332) + petG (Synpcc7942_1479) + petN (Synpcc7942_0475) + petB (Synpcc7942_2331) + petA (Synpcc7942_1231)
   follows step 1
4. NADP+ + H+ + 2 reduced ferredoxin [iron-sulfur] cluster <=> 2 oxidized ferredoxin [iron-sulfur] cluster + NADPH (EC 1.18.1.2)
   enzyme: ferredoxin—NADP+ reductase [Saccharomyces cerevisiae], encoded by ARH1 (YDR376W)
   enzyme: ferredoxin-NADP oxidoreductase [Synechococcus elongatus], encoded by petH (Q31PL1); cofactors: FAD; located in thylakoid membrane
   enzyme: ferredoxin-NADP+ reductase [Escherichia coli], encoded by fpr (b3924); cofactors: FAD

Genes (12): petA, petB, petD, petG, petL, PETN, petM, petC, petN, ARH1, petH, fpr

This is the pathway NADPH to cytochrome c oxidase via plastocyanin

Identifier: PWY-8271
Pathway class: Aerobic Respiration; Electron Transfer Chains
Expected taxonomic range: Cyanobacteriota
